Synthetic Methods for the Preparation of Conformationally Restricted Analogues of Nicotine
Synthetic Methods for the Preparation of Conformationally Restricted Analogues of Nicotine. Biswajit Panda, et al. Molecules. 2021 Dec;26(24):7544. PMC8706964, SF13

Synthesis of conformationally restricted nicotine analogues 14 and 15 developed in 1993 by Glassco et al. []. The catalytic species involved in the synthetic pathway are indicated in blue.
